HIF1 signalling pathway in HER2 subtype with prognostic implications
Prognostic Significance of WWOX/HIF1A Ratio in Cancer Subtypes: Insights into Metabolism, ECM, and EMT. Izabela Baryła, et al. Biology (Basel). 2025 Sep;14(9). PMC12467568, F8

HIF1 signalling pathway in HER2 subtype with prognostic implications. The HIF1 signalling pathway also varies according to the WWOX/HIF1A ratio in HER2 tumours. Poor prognosis tumours show elevated HIF1A levels accompanied by upregulation of glycolytic enzymes such as PIK3CG and VEGFA, supporting metabolic adaptations favouring tumour growth. In contrast, good prognosis cases maintain higher WWOX expression, suggesting its role in counteracting metabolic reprogramming associated with malignancy. Yellow denotes good prognosis, pink denotes poor prognosis, and green indicates genes with unchanged expression

Candidate Homo sapiens genes, from OCR of the figure and alias matching: TLR4, STAT3, NEB, CUL2, EPO, EIF4E, MTOR, TERC, BAS, GAPDH, ALDOA, LDHA, APP
